A mathematical model

Compartments: DefaultCompartment (size 1)

Species
- 1-2-DIPALMITOYLPHOSPHATIDYLCHOLINE: symbol met_0; initial 1e-07
- 1-AMINO-PROPAN-2-ONE-3-PHOSPHATE: symbol met_1; initial 1e-07
- 1-CHLORO-24-DINITROBENZENE: symbol met_2; initial 1e-07
- 1-KETO-2-METHYLVALERATE: symbol met_3; initial 1e-07
- 1-L-MYO-INOSITOL-1-P: symbol met_4; initial 1e-07
- 10-FORMYL-THF: symbol met_5; initial 1e-07
- 13-HYDROXY-MAGNESIUM-PROTOPORP: symbol met_6; initial 1e-07
- 131-OXO-MAGNESIUM-PROTOPORPHYRIN-IX-13-M: symbol met_7; initial 1e-07
- 2-3-DIHYDROXYBENZOATE: symbol met_8; initial 1e-07
- 2-5-TRIPHOSPHORIBOSYL-3-DEPHOSPHO-: symbol met_9; initial 1e-07
- 2-ACETO-2-HYDROXY-BUTYRATE: symbol met_10; initial 1e-07
- 2-ACETO-LACTATE: symbol met_11; initial 1e-07
- 2-ALPHA-HYDROXYETHYL-THPP: symbol met_12; initial 1e-07
- 2-AMINO-3-3-OXOPROP-2-ENYL-BUT-2-ENEDI: symbol met_13; initial 1e-07
- 2-AMINO-3-OXO-4-PHOSPHONOOXYBUTYRATE: symbol met_14; initial 1e-07
- 2-AMINOACRYLATE: symbol met_15; initial 1e-07
- 2-AMINOMALONATE-SEMIALDEHYDE: symbol met_16; initial 1e-07
- 2-C-METHYL-D-ERYTHRITOL-4-PHOSPHATE: symbol met_17; initial 1e-07
- 2-D-THREO-HYDROXY-3-CARBOXY-ISOCAPROATE: symbol met_18; initial 1e-07
- 2-DEHYDRO-3-DEOXY-D-GALACTONATE: symbol met_19; initial 1e-07
- 2-DEHYDRO-3-DEOXY-D-GLUCONATE: symbol met_20; initial 1e-07
- 2-DEHYDROPANTOATE: symbol met_21; initial 1e-07
- 2-DEOXY-D-GLUCOSE: symbol met_22; initial 1e-07
- 2-DEOXY-D-GLUCOSE-6-PHOSPHATE: symbol met_23; initial 1e-07
- 2-DEOXYRIBOSE: symbol met_24; initial 1e-07
- 2-HEXAPRENYL-3-METHYL-5-HYDROXY-6-METHOX: symbol met_25; initial 1e-07
- 2-HYDROXY-2-METHYLPROPANENITRILE: symbol met_26; initial 1e-07
- 2-KETO-3-DEOXY-6-P-GLUCONATE: symbol met_27; initial 1e-07
- 2-KETO-3-METHYL-VALERATE: symbol met_28; initial 1e-07
- 2-KETO-GLUTARAMATE: symbol met_29; initial 1e-07
- 2-KETO-ISOVALERATE: symbol met_30; initial 1e-07
- 2-KETOGLUTARATE: symbol met_31; initial 1e-07
- 2-METHYL-3-HYDROXY-BUTYRYL-COA: symbol met_32; initial 1e-07
- 2-METHYL-ACETO-ACETYL-COA: symbol met_33; initial 1e-07
- 2-METHYL-BUTYRYL-COA: symbol met_34; initial 1e-07
- 2-O-ALPHA-MANNOSYL-D-GLYCERATE: symbol met_35; initial 1e-07
- 2-OCTAPRENYL-6-METHOXYPHENOL: symbol met_36; initial 1e-07
- 2-OCTAPRENYLPHENOL: symbol met_37; initial 1e-07
- 2-OXOBUTANOATE: symbol met_38; initial 1e-07
- 2-PG: symbol met_39; initial 1e-07
- 2-PHOSPHO-4-CYTIDINE-5-DIPHOSPHO-2-C-MET: symbol met_40; initial 1e-07
- 23-DIPHOSPHOGLYCERATE: symbol met_41; initial 1e-07
- 25-DIDEHYDRO-D-GLUCONATE: symbol met_42; initial 1e-07
- 2C-METH-D-ERYTHRITOL-CYCLODIPHOSPHATE: symbol met_43; initial 1e-07
- 2K-4CH3-PENTANOATE: symbol met_44; initial 1e-07
- 3-5-ADP: symbol met_45; initial 1e-07
- 3-BETA-HYDROXYANDROST-5-EN-17-ONE: symbol met_46; initial 1e-07
- 3-CARBOXY-3-HYDROXY-ISOCAPROATE: symbol met_47; initial 1e-07
- 3-DEHYDRO-ALPHA-GLUCOSE: symbol met_48; initial 1e-07
- 3-DEHYDRO-SHIKIMATE: symbol met_49; initial 1e-07
- 3-DEOXY-D-ARABINO-HEPTULOSONATE-7-P: symbol met_50; initial 1e-07
- 3-ENOLPYRUVYL-SHIKIMATE-5P: symbol met_51; initial 1e-07
- 3-HYDROXY-5917-TRIOXO-45910-DISECOA: symbol met_52; initial 1e-07
- 3-HYDROXY-ISOVALERYL-COA: symbol met_53; initial 1e-07
- 3-HYDROXY-PROPIONATE: symbol met_54; initial 1e-07
- 3-HYDROXY-PROPIONYL-COA: symbol met_55; initial 1e-07
- 3-HYDROXYADIPYL-COA: symbol met_56; initial 1e-07
- 3-INDOLYLGLYCOLALDEHYDE: symbol met_57; initial 1e-07
- 3-KETO-ADIPATE: symbol met_58; initial 1e-07
- 3-KETO-ADIPYL-COA: symbol met_59; initial 1e-07
- 3-KETO-L-GULONATE: symbol met_60; initial 1e-07
- 3-KETOBUTYRATE: symbol met_61; initial 1e-07
- 3-KETOLACTOSE: symbol met_62; initial 1e-07
- 3-MERCAPTO-PYRUVATE: symbol met_63; initial 1e-07
- 3-METHYL-CROTONYL-COA: symbol met_64; initial 1e-07
- 3-OCTAPRENYL-4-HYDROXYBENZOATE: symbol met_65; initial 1e-07
- 3-OXOADIPATE-ENOL-LACTONE: symbol met_66; initial 1e-07
- 3-P-HYDROXYPYRUVATE: symbol met_67; initial 1e-07
- 3-P-SERINE: symbol met_68; initial 1e-07
- 3-SULFINOALANINE: symbol met_69; initial 1e-07
- 3-UREIDO-ISOBUTYRATE: symbol met_70; initial 1e-07
- 3-UREIDO-PROPIONATE: symbol met_71; initial 1e-07
- 3OH-4P-OH-ALPHA-KETOBUTYRATE: symbol met_72; initial 1e-07
- 3S-CITRYL-COA: symbol met_73; initial 1e-07
- 4-AMINO-4-DEOXYCHORISMATE: symbol met_74; initial 1e-07
- 4-AMINO-BUTYRATE: symbol met_75; initial 1e-07
- 4-CARBOXYMETHYLENEBUT-2-EN-4-OLIDE: symbol met_76; initial 1e-07
- 4-CYTIDINE-5-DIPHOSPHO-2-C: symbol met_77; initial 1e-07
- 4-GUANIDO-BUTYRAMIDE: symbol met_78; initial 1e-07
- 4-HYDROXY-L-PROLINE: symbol met_79; initial 1e-07
- 4-HYDROXYBENZALDEHYDE: symbol met_80; initial 1e-07
- 4-HYDROXYPHENYLACETATE: symbol met_81; initial 1e-07
- 4-METHYL-MYO-INOSITOL: symbol met_82; initial 1e-07
- 4-P-PANTOTHENATE: symbol met_83; initial 1e-07
- 4-PHOSPHONOOXY-THREONINE: symbol met_84; initial 1e-07
- 4-hydroxybenzoate: symbol met_85; initial 1e-07
- 5-10-METHENYL-THF: symbol met_86; initial 1e-07
- 5-AMINO-LEVULINATE: symbol met_87; initial 1e-07
- 5-BETA-L-THREO-PENTAPYRANOSYL-4-ULOSE-: symbol met_88; initial 1e-07
- 5-DEHYDROGLUCONATE: symbol met_89; initial 1e-07
- 5-FORMYL-THF: symbol met_90; initial 1e-07
- 5-HYDROXY-CTP: symbol met_91; initial 1e-07
- 5-HYDROXYINDOLE_ACETALDEHYDE: symbol met_92; initial 1e-07
- 5-KETO-4-DEOXY-D-GLUCARATE: symbol met_93; initial 1e-07
- 5-METHYL-THF: symbol met_94; initial 1e-07
- 5-METHYL-THF-GLU-N: symbol met_95; initial 1e-07
- 5-METHYLTHIOADENOSINE: symbol met_96; initial 1e-07
- 5-OXOPROLINE: symbol met_97; initial 1e-07
- 5-P-BETA-D-RIBOSYL-AMINE: symbol met_98; initial 1e-07
- 5-P-RIBOSYL-N-FORMYLGLYCINEAMIDE: symbol met_99; initial 1e-07
- 5-PHOSPHO-RIBOSYL-GLYCINEAMIDE: symbol met_100; initial 1e-07
- 5-PHOSPHORIBOSYL-5-AMINOIMIDAZOLE: symbol met_101; initial 1e-07
- 5-PHOSPHORIBOSYL-N-FORMYLGLYCINEAMIDINE: symbol met_102; initial 1e-07
- 5734-TETRAHYDROXYFLAVONE: symbol met_103; initial 1e-07
- 5Z8Z11Z14Z17Z-EICOSAPENTAENOATE: symbol met_104; initial 1e-07
- 6-PYRUVOYL-5678-TETRAHYDROPTERIN: symbol met_105; initial 1e-07
- 7-8-DIHYDROPTEROATE: symbol met_106; initial 1e-07
- 7-AMINOMETHYL-7-DEAZAGUANINE: symbol met_107; initial 1e-07
- 7-CYANO-7-DEAZAGUANINE: symbol met_108; initial 1e-07
- 8-AMINO-7-OXONONANOATE: symbol met_109; initial 1e-07
- ACET: initial 1e-07
- ACETALD: initial 1e-07
- ACETAMIDE: initial 1e-07
- ACETOACETYL-COA: symbol met_113; initial 1e-07
- ACETOIN: initial 1e-07
- ACETYL-COA: symbol met_115; initial 1e-07
- ACETYL-D-GLUCOSAMINYLDIPHOSPHO-UNDECAPRE: symbol met_116; initial 1e-07
- ACETYL-GLU: symbol met_117; initial 1e-07
- ACETYL-P: symbol met_118; initial 1e-07
- ACETYLMALTOSE: initial 1e-07
- ACETYLSERINE: initial 1e-07
- ACRYLAMIDE: initial 1e-07
- ACRYLATE: initial 1e-07
- ACRYLONITRILE: initial 1e-07
- ACRYLYL-COA: symbol met_124; initial 1e-07
- ADENINE: initial 1e-07
- ADENOSINE: initial 1e-07
- ADENOSYL-HOMO-CYS: symbol met_127; initial 1e-07
- ADENOSYL-P4: symbol met_128; initial 1e-07
- ADENOSYLCOBALAMIN: initial 1e-07
- ADENOSYLCOBALAMIN-5-P: symbol met_130; initial 1e-07
- ADENOSYLCOBINAMIDE: initial 1e-07
- ADENOSYLCOBINAMIDE-GDP: symbol met_132; initial 1e-07
- ADENOSYLCOBINAMIDE-P: symbol met_133; initial 1e-07
- ADENYLOSUCC: initial 1e-07
- ADP: initial 1e-07
- ADP-D-GLUCOSE: symbol met_136; initial 1e-07
- ADP-D-GLYCERO-D-MANNO-HEPTOSE: symbol met_137; initial 1e-07
- ADP-L-GLYCERO-D-MANNO-HEPTOSE: symbol met_138; initial 1e-07
- AGMATHINE: initial 1e-07
- AICAR: initial 1e-07
- ALLANTOATE: initial 1e-07
- ALPHA-D-GALACTOSE: symbol met_142; initial 1e-07
- ALPHA-D-MANNOSYL-3-PHOSPHOGLYCERATE: symbol met_143; initial 1e-07
- ALPHA-GLUCOSE: symbol met_144; initial 1e-07
- ALPHA-MALTOSE: symbol met_145; initial 1e-07
- ALPHA-RIBAZOLE: symbol met_146; initial 1e-07
- ALPHA-RIBAZOLE-5-P: symbol met_147; initial 1e-07
- AMINO-ACETONE: symbol met_148; initial 1e-07
- AMINO-HYDROXYMETHYL-METHYL-PYR-P: symbol met_149; initial 1e-07
- AMINO-HYDROXYMETHYL-METHYLPYRIMIDINE-PP: symbol met_150; initial 1e-07
- AMINO-OH-HYDROXYMETHYL-DIHYDROPTERIDINE: symbol met_151; initial 1e-07
- AMINO-OXOBUT: symbol met_152; initial 1e-07
- AMINO-PARATHION: symbol met_153; initial 1e-07
- AMINO-RIBOSYLAMINO-1H-3H-PYR-DIONE: symbol met_154; initial 1e-07
- AMMONIA: initial 1e-07
- AMMONIUM: initial 1e-07
- AMP: initial 1e-07
- ANTHRANILATE: initial 1e-07
- APS: initial 1e-07
- ARABINOSE-5P: symbol met_160; initial 1e-07
- ARG: initial 1e-07
- ARSENATE: initial 1e-07
- ASCORBATE: initial 1e-07
- ASN: initial 1e-07
- ATP: initial 1e-07
- Alpha-lactose: symbol met_166; initial 1e-07
- B-ALANINE: symbol met_167; initial 1e-07
- BENZALDEHYDE: initial 1e-07
- BENZOATE: initial 1e-07
- BETA-D-FRUCTOSE: symbol met_170; initial 1e-07
- BETA-HYDROXYANDROST-5-EN-17-ONE-3-SULFAT: symbol met_171; initial 1e-07
- BETAINE: initial 1e-07
- BETAINE-ALDEHYDE-HYDRATE: symbol met_173; initial 1e-07
- BETAINE_ALDEHYDE: initial 1e-07
- BIOTIN: initial 1e-07
- BISOHMYR-GLC: symbol met_176; initial 1e-07
- BISOHMYR-GLUCOSAMINYL-1P: symbol met_177; initial 1e-07
- BUTANAL: initial 1e-07
- BUTANOL: initial 1e-07
- BUTYRIC_ACID: initial 1e-07
- BUTYRYL-COA: symbol met_181; initial 1e-07
- C-DI-GMP: symbol met_182; initial 1e-07
- C1: initial 1e-07
- C3: initial 1e-07
- C4: initial 1e-07
- C5: initial 1e-07
- C55-PP-GLCNAC-MANNACA: symbol met_187; initial 1e-07
- C55-PP-GLCNAC-MANNACA-FUC4NAC: symbol met_188; initial 1e-07
- C6: initial 1e-07
- CADAVERINE: initial 1e-07
- CAMP: initial 1e-07
- CANAVANINE: initial 1e-07
- CANAVANINOSUCCINATE: initial 1e-07
- CARBAMOYL-P: symbol met_194; initial 1e-07
- CARBAMYUL-L-ASPARTATE: symbol met_195; initial 1e-07
- CARBON-DIOXIDE: symbol met_196; initial 1e-07
- CARBON-MONOXIDE: symbol met_197; initial 1e-07
- CARBOXYPHENYLAMINO-DEOXYRIBULOSE-P: symbol met_198; initial 1e-07
- CARNITINE: initial 1e-07
- CATECHOL: initial 1e-07
- CDP: initial 1e-07
- CDPdag: initial 1e-07
- CELLOBIOSE: initial 1e-07
- CH3-MALONATE-S-ALD: symbol met_204; initial 1e-07
- CH33ADO: initial 1e-07
- CH4: initial 1e-07
- CHLOROPHYLLIDE-A: symbol met_207; initial 1e-07
- CHOCOLA_A: initial 1e-07
- CHOLANATE2: initial 1e-07
- CHOLATE: initial 1e-07
- CHOLINE: initial 1e-07
- CHORISMATE: initial 1e-07
- CIS-ACONITATE: symbol met_213; initial 1e-07
- CIS-CIS-MUCONATE: symbol met_214; initial 1e-07
- CIT: initial 1e-07
- CL-: symbol met_216; initial 1e-07
- CLPN: initial 1e-07
- CMP: initial 1e-07
- CMP-KDO: symbol met_219; initial 1e-07
- CMP-N-ACETYL-NEURAMINATE: symbol met_220; initial 1e-07
- CO-A: symbol met_221; initial 1e-07
- COA-GROUP: symbol met_222; initial 1e-07
- COB-I-ALAMIN: symbol met_223; initial 1e-07
- COBINAMIDE: initial 1e-07
- COPROPORPHYRINOGEN_I: initial 1e-07
- COPROPORPHYRINOGEN_III: initial 1e-07
- COUMARIN: initial 1e-07
- CPD-10267: symbol met_228; initial 1e-07
- CPD-10277: symbol met_229; initial 1e-07
- CPD-10284: symbol met_230; initial 1e-07
- CPD-10329: symbol met_231; initial 1e-07
- CPD-10330: symbol met_232; initial 1e-07
- CPD-105: symbol met_233; initial 1e-07
- CPD-10546: symbol met_234; initial 1e-07
- CPD-106: symbol met_235; initial 1e-07
- CPD-10600: symbol met_236; initial 1e-07
- CPD-10608: symbol met_237; initial 1e-07
- CPD-10773: symbol met_238; initial 1e-07
- CPD-10774: symbol met_239; initial 1e-07
- CPD-10775: symbol met_240; initial 1e-07
- CPD-10776: symbol met_241; initial 1e-07
- CPD-10791: symbol met_242; initial 1e-07
- CPD-10806: symbol met_243; initial 1e-07
- CPD-1083: symbol met_244; initial 1e-07
- CPD-1085: symbol met_245; initial 1e-07
- CPD-1086: symbol met_246; initial 1e-07
- CPD-1091: symbol met_247; initial 1e-07
- CPD-1099: symbol met_248; initial 1e-07
- CPD-110: symbol met_249; initial 1e-07
- CPD-1103: symbol met_250; initial 1e-07
- CPD-1105: symbol met_251; initial 1e-07
- CPD-11281: symbol met_252; initial 1e-07
- CPD-1130: symbol met_253; initial 1e-07
- CPD-1136: symbol met_254; initial 1e-07
- CPD-11444: symbol met_255; initial 1e-07
- CPD-11497: symbol met_256; initial 1e-07
- CPD-11517: symbol met_257; initial 1e-07
- CPD-11518: symbol met_258; initial 1e-07
- CPD-11519: symbol met_259; initial 1e-07
- CPD-11520: symbol met_260; initial 1e-07
- CPD-11521: symbol met_261; initial 1e-07
- CPD-11522: symbol met_262; initial 1e-07
- CPD-11523: symbol met_263; initial 1e-07
- CPD-11524: symbol met_264; initial 1e-07
- CPD-11525: symbol met_265; initial 1e-07
- CPD-11526: symbol met_266; initial 1e-07
- CPD-11527: symbol met_267; initial 1e-07
- CPD-11528: symbol met_268; initial 1e-07
- CPD-11529: symbol met_269; initial 1e-07
- CPD-1162: symbol met_270; initial 1e-07
- CPD-11641: symbol met_271; initial 1e-07
- CPD-11670: symbol met_272; initial 1e-07
- CPD-11671: symbol met_273; initial 1e-07
- CPD-11763: symbol met_274; initial 1e-07
- CPD-11770: symbol met_275; initial 1e-07
- CPD-1181: symbol met_276; initial 1e-07
- CPD-11876: symbol met_277; initial 1e-07
- CPD-11878: symbol met_278; initial 1e-07
- CPD-11984: symbol met_279; initial 1e-07
- CPD-11994: symbol met_280; initial 1e-07
- CPD-11997: symbol met_281; initial 1e-07
- CPD-11998: symbol met_282; initial 1e-07
- CPD-11999: symbol met_283; initial 1e-07
- CPD-12000: symbol met_284; initial 1e-07
- CPD-121: symbol met_285; initial 1e-07
- CPD-12115: symbol met_286; initial 1e-07
- CPD-12173: symbol met_287; initial 1e-07
- CPD-12175: symbol met_288; initial 1e-07
- CPD-12177: symbol met_289; initial 1e-07
- CPD-12199: symbol met_290; initial 1e-07
- CPD-122: symbol met_291; initial 1e-07
- CPD-12230: symbol met_292; initial 1e-07
- CPD-12231: symbol met_293; initial 1e-07
- CPD-12258: symbol met_294; initial 1e-07
- CPD-12259: symbol met_295; initial 1e-07
- CPD-12260: symbol met_296; initial 1e-07
- CPD-12261: symbol met_297; initial 1e-07
- CPD-12279: symbol met_298; initial 1e-07
- CPD-12295: symbol met_299; initial 1e-07
- CPD-12297: symbol met_300; initial 1e-07
- CPD-12303: symbol met_301; initial 1e-07
- CPD-12304: symbol met_302; initial 1e-07
- CPD-12307: symbol met_303; initial 1e-07
- CPD-12308: symbol met_304; initial 1e-07
- CPD-12310: symbol met_305; initial 1e-07
- CPD-12311: symbol met_306; initial 1e-07
- CPD-12366: symbol met_307; initial 1e-07
- CPD-12377: symbol met_308; initial 1e-07
- CPD-1241: symbol met_309; initial 1e-07
- CPD-1242: symbol met_310; initial 1e-07
- CPD-12450: symbol met_311; initial 1e-07
- CPD-12451: symbol met_312; initial 1e-07
- CPD-12452: symbol met_313; initial 1e-07
- CPD-12521: symbol met_314; initial 1e-07
- CPD-12676: symbol met_315; initial 1e-07
- CPD-12677: symbol met_316; initial 1e-07
- CPD-12699: symbol met_317; initial 1e-07
- CPD-12706: symbol met_318; initial 1e-07
- CPD-12708: symbol met_319; initial 1e-07
- CPD-12709: symbol met_320; initial 1e-07
- CPD-12724: symbol met_321; initial 1e-07
- CPD-1281: symbol met_322; initial 1e-07
- CPD-1282: symbol met_323; initial 1e-07
- CPD-12936: symbol met_324; initial 1e-07
- CPD-12937: symbol met_325; initial 1e-07
- CPD-1301: symbol met_326; initial 1e-07
- CPD-1302: symbol met_327; initial 1e-07
- CPD-13059: symbol met_328; initial 1e-07
- CPD-13118: symbol met_329; initial 1e-07
- CPD-13172: symbol met_330; initial 1e-07
- CPD-13174: symbol met_331; initial 1e-07
- CPD-13357: symbol met_332; initial 1e-07
- CPD-13359: symbol met_333; initial 1e-07
- CPD-13360: symbol met_334; initial 1e-07
- CPD-13375: symbol met_335; initial 1e-07
- CPD-13376: symbol met_336; initial 1e-07
- CPD-13377: symbol met_337; initial 1e-07
- CPD-13378: symbol met_338; initial 1e-07
- CPD-13469: symbol met_339; initial 1e-07
- CPD-13524: symbol met_340; initial 1e-07
- CPD-13534: symbol met_341; initial 1e-07
- CPD-13575: symbol met_342; initial 1e-07
- CPD-13576: symbol met_343; initial 1e-07
- CPD-13680: symbol met_344; initial 1e-07
- CPD-13694: symbol met_345; initial 1e-07
- CPD-13695: symbol met_346; initial 1e-07
- CPD-13699: symbol met_347; initial 1e-07
- CPD-13700: symbol met_348; initial 1e-07
- CPD-13704: symbol met_349; initial 1e-07
- CPD-13708: symbol met_350; initial 1e-07
- CPD-13709: symbol met_351; initial 1e-07
- CPD-13711: symbol met_352; initial 1e-07
- CPD-13712: symbol met_353; initial 1e-07
- CPD-13713: symbol met_354; initial 1e-07
- CPD-13717: symbol met_355; initial 1e-07
- CPD-13722: symbol met_356; initial 1e-07
- CPD-13754: symbol met_357; initial 1e-07
- CPD-13755: symbol met_358; initial 1e-07
- CPD-13756: symbol met_359; initial 1e-07
- CPD-13757: symbol met_360; initial 1e-07
- CPD-13758: symbol met_361; initial 1e-07
- CPD-13759: symbol met_362; initial 1e-07
- CPD-13851: symbol met_363; initial 1e-07
- CPD-13907: symbol met_364; initial 1e-07
- CPD-13908: symbol met_365; initial 1e-07
- CPD-13909: symbol met_366; initial 1e-07
- CPD-13910: symbol met_367; initial 1e-07
- CPD-13912: symbol met_368; initial 1e-07
- CPD-13913: symbol met_369; initial 1e-07
- CPD-13914: symbol met_370; initial 1e-07
- CPD-14018: symbol met_371; initial 1e-07
- CPD-14268: symbol met_372; initial 1e-07
- CPD-14269: symbol met_373; initial 1e-07
- CPD-14407: symbol met_374; initial 1e-07
- CPD-14419: symbol met_375; initial 1e-07
- CPD-14422: symbol met_376; initial 1e-07
- CPD-14423: symbol met_377; initial 1e-07
- CPD-14424: symbol met_378; initial 1e-07
- CPD-14443: symbol met_379; initial 1e-07
- CPD-14594: symbol met_380; initial 1e-07
- CPD-14596: symbol met_381; initial 1e-07
- CPD-14675: symbol met_382; initial 1e-07
- CPD-14704: symbol met_383; initial 1e-07
- CPD-14772: symbol met_384; initial 1e-07
- CPD-14808: symbol met_385; initial 1e-07
- CPD-14828: symbol met_386; initial 1e-07
- CPD-14926: symbol met_387; initial 1e-07
- CPD-14927: symbol met_388; initial 1e-07
- CPD-14928: symbol met_389; initial 1e-07
- CPD-14932: symbol met_390; initial 1e-07
- CPD-15056: symbol met_391; initial 1e-07
- CPD-15121: symbol met_392; initial 1e-07
- CPD-15124: symbol met_393; initial 1e-07
- CPD-15158: symbol met_394; initial 1e-07
- CPD-15172: symbol met_395; initial 1e-07
- CPD-15184: symbol met_396; initial 1e-07
- CPD-15244: symbol met_397; initial 1e-07
- CPD-15301: symbol met_398; initial 1e-07
- CPD-15318: symbol met_399; initial 1e-07
- CPD-15358: symbol met_400; initial 1e-07
- CPD-15382: symbol met_401; initial 1e-07
- CPD-15530: symbol met_402; initial 1e-07
- CPD-15566: symbol met_403; initial 1e-07
- CPD-15567: symbol met_404; initial 1e-07
- CPD-15586: symbol met_405; initial 1e-07
- CPD-15616: symbol met_406; initial 1e-07
- CPD-15633: symbol met_407; initial 1e-07
- CPD-15654: symbol met_408; initial 1e-07
- CPD-15655: symbol met_409; initial 1e-07
- CPD-15661: symbol met_410; initial 1e-07
- CPD-15663: symbol met_411; initial 1e-07
- CPD-15667: symbol met_412; initial 1e-07
- CPD-15668: symbol met_413; initial 1e-07
- CPD-15676: symbol met_414; initial 1e-07
- CPD-15677: symbol met_415; initial 1e-07
- CPD-15678: symbol met_416; initial 1e-07
- CPD-15687: symbol met_417; initial 1e-07
- CPD-15688: symbol met_418; initial 1e-07
- CPD-15691: symbol met_419; initial 1e-07
- CPD-15692: symbol met_420; initial 1e-07
- CPD-15709: symbol met_421; initial 1e-07
- CPD-15711: symbol met_422; initial 1e-07
- CPD-15712: symbol met_423; initial 1e-07
- CPD-15818: symbol met_424; initial 1e-07
- CPD-15828: symbol met_425; initial 1e-07
- CPD-15895: symbol met_426; initial 1e-07
- CPD-15924: symbol met_427; initial 1e-07
- CPD-15999: symbol met_428; initial 1e-07
- CPD-16013: symbol met_429; initial 1e-07
- CPD-16015: symbol met_430; initial 1e-07
- CPD-16458: symbol met_431; initial 1e-07
- CPD-16549: symbol met_432; initial 1e-07
- CPD-16551: symbol met_433; initial 1e-07
- CPD-16566: symbol met_434; initial 1e-07
- CPD-170: symbol met_435; initial 1e-07
- CPD-173: symbol met_436; initial 1e-07
- CPD-1772: symbol met_437; initial 1e-07
- CPD-18: symbol met_438; initial 1e-07
- CPD-182: symbol met_439; initial 1e-07
- CPD-194: symbol met_440; initial 1e-07
- CPD-195: symbol met_441; initial 1e-07
- CPD-196: symbol met_442; initial 1e-07
- CPD-201: symbol met_443; initial 1e-07
- CPD-207: symbol met_444; initial 1e-07
- CPD-208: symbol met_445; initial 1e-07
- CPD-209: symbol met_446; initial 1e-07
- CPD-21359: symbol met_447; initial 1e-07
- CPD-2183: symbol met_448; initial 1e-07
- CPD-225: symbol met_449; initial 1e-07
- CPD-2343: symbol met_450; initial 1e-07
- CPD-237: symbol met_451; initial 1e-07
- CPD-259: symbol met_452; initial 1e-07
- CPD-294: symbol met_453; initial 1e-07
- CPD-2961: symbol met_454; initial 1e-07
- CPD-3: symbol met_455; initial 1e-07
- CPD-30: symbol met_456; initial 1e-07
- CPD-316: symbol met_457; initial 1e-07
- CPD-318: symbol met_458; initial 1e-07
- CPD-329: symbol met_459; initial 1e-07
- CPD-330: symbol met_460; initial 1e-07
- CPD-334: symbol met_461; initial 1e-07
- CPD-343: symbol met_462; initial 1e-07
- CPD-345: symbol met_463; initial 1e-07
- CPD-35: symbol met_464; initial 1e-07
- CPD-358: symbol met_465; initial 1e-07
- CPD-3617: symbol met_466; initial 1e-07
- CPD-3618: symbol met_467; initial 1e-07
- CPD-369: symbol met_468; initial 1e-07
- CPD-37: symbol met_469; initial 1e-07
- CPD-3706: symbol met_470; initial 1e-07
- CPD-3707: symbol met_471; initial 1e-07
- CPD-3708: symbol met_472; initial 1e-07
- CPD-3709: symbol met_473; initial 1e-07
- CPD-371: symbol met_474; initial 1e-07
- CPD-3711: symbol met_475; initial 1e-07
- CPD-3713: symbol met_476; initial 1e-07
- CPD-3724: symbol met_477; initial 1e-07
- CPD-3725: symbol met_478; initial 1e-07
- CPD-3744: symbol met_479; initial 1e-07
- CPD-3745: symbol met_480; initial 1e-07
- CPD-3762: symbol met_481; initial 1e-07
- CPD-3766: symbol met_482; initial 1e-07
- CPD-377: symbol met_483; initial 1e-07
- CPD-380: symbol met_484; initial 1e-07
- CPD-381: symbol met_485; initial 1e-07
- CPD-384: symbol met_486; initial 1e-07
- CPD-389: symbol met_487; initial 1e-07
- CPD-4: symbol met_488; initial 1e-07
- CPD-421: symbol met_489; initial 1e-07
- CPD-4211: symbol met_490; initial 1e-07
- CPD-425: symbol met_491; initial 1e-07
- CPD-448: symbol met_492; initial 1e-07
- CPD-458: symbol met_493; initial 1e-07
- CPD-466: symbol met_494; initial 1e-07
- CPD-469: symbol met_495; initial 1e-07
- CPD-471: symbol met_496; initial 1e-07
- CPD-479: symbol met_497; initial 1e-07
- CPD-497: symbol met_498; initial 1e-07
- CPD-501: symbol met_499; initial 1e-07
- CPD-507: symbol met_500; initial 1e-07
- CPD-55: symbol met_501; initial 1e-07
- CPD-558: symbol met_502; initial 1e-07
- CPD-560: symbol met_503; initial 1e-07
- CPD-564: symbol met_504; initial 1e-07
- CPD-568: symbol met_505; initial 1e-07
- CPD-569: symbol met_506; initial 1e-07
- CPD-582: symbol met_507; initial 1e-07
- CPD-592: symbol met_508; initial 1e-07
- CPD-5923: symbol met_509; initial 1e-07
- CPD-602: symbol met_510; initial 1e-07
- CPD-609: symbol met_511; initial 1e-07
- CPD-618: symbol met_512; initial 1e-07
- CPD-62: symbol met_513; initial 1e-07
- CPD-622: symbol met_514; initial 1e-07
- CPD-643: symbol met_515; initial 1e-07
- CPD-6442: symbol met_516; initial 1e-07
- CPD-650: symbol met_517; initial 1e-07
- CPD-651: symbol met_518; initial 1e-07
- CPD-653: symbol met_519; initial 1e-07
- CPD-665: symbol met_520; initial 1e-07
- CPD-667: symbol met_521; initial 1e-07
- CPD-67: symbol met_522; initial 1e-07
- CPD-6701: symbol met_523; initial 1e-07
- CPD-6702: symbol met_524; initial 1e-07
- CPD-6746: symbol met_525; initial 1e-07
- CPD-678: symbol met_526; initial 1e-07
- CPD-689: symbol met_527; initial 1e-07
- CPD-690: symbol met_528; initial 1e-07
- CPD-691: symbol met_529; initial 1e-07
- CPD-694: symbol met_530; initial 1e-07
- CPD-6972: symbol met_531; initial 1e-07
- CPD-7000: symbol met_532; initial 1e-07
- CPD-7031: symbol met_533; initial 1e-07
- CPD-7032: symbol met_534; initial 1e-07
- CPD-7033: symbol met_535; initial 1e-07
- CPD-7035: symbol met_536; initial 1e-07
- CPD-7036: symbol met_537; initial 1e-07
- CPD-7037: symbol met_538; initial 1e-07
- CPD-7100: symbol met_539; initial 1e-07
- CPD-7158: symbol met_540; initial 1e-07
- CPD-722: symbol met_541; initial 1e-07
- CPD-7221: symbol met_542; initial 1e-07
- CPD-7222: symbol met_543; initial 1e-07
- CPD-7224: symbol met_544; initial 1e-07
- CPD-730: symbol met_545; initial 1e-07
- CPD-731: symbol met_546; initial 1e-07
- CPD-7323: symbol met_547; initial 1e-07
- CPD-741: symbol met_548; initial 1e-07
- CPD-7417: symbol met_549; initial 1e-07
- CPD-7418: symbol met_550; initial 1e-07
- CPD-763: symbol met_551; initial 1e-07
- CPD-7670: symbol met_552; initial 1e-07
- CPD-7671: symbol met_553; initial 1e-07
- CPD-7695: symbol met_554; initial 1e-07
- CPD-782: symbol met_555; initial 1e-07
- CPD-783: symbol met_556; initial 1e-07
- CPD-784: symbol met_557; initial 1e-07
- CPD-785: symbol met_558; initial 1e-07
- CPD-787: symbol met_559; initial 1e-07
- CPD-804: symbol met_560; initial 1e-07
- CPD-8058: symbol met_561; initial 1e-07
- CPD-8120: symbol met_562; initial 1e-07
- CPD-8122: symbol met_563; initial 1e-07
- CPD-8123: symbol met_564; initial 1e-07
- CPD-8158: symbol met_565; initial 1e-07
- CPD-822: symbol met_566; initial 1e-07
- CPD-8259: symbol met_567; initial 1e-07
- CPD-8268: symbol met_568; initial 1e-07
- CPD-8291: symbol met_569; initial 1e-07
- CPD-8343: symbol met_570; initial 1e-07
- CPD-8347: symbol met_571; initial 1e-07
- CPD-8355: symbol met_572; initial 1e-07
- CPD-8653: symbol met_573; initial 1e-07
- CPD-8890: symbol met_574; initial 1e-07
- CPD-8891: symbol met_575; initial 1e-07
- CPD-8973: symbol met_576; initial 1e-07
- CPD-8974: symbol met_577; initial 1e-07
- CPD-8978: symbol met_578; initial 1e-07
- CPD-9038: symbol met_579; initial 1e-07
- CPD-9451: symbol met_580; initial 1e-07
- CPD-9612: symbol met_581; initial 1e-07
- CPD-9646: symbol met_582; initial 1e-07
- CPD-9699: symbol met_583; initial 1e-07
- CPD-9700: symbol met_584; initial 1e-07
- CPD-9861: symbol met_585; initial 1e-07
- CPD-9873: symbol met_586; initial 1e-07
- CPD-9923: symbol met_587; initial 1e-07
- CPD-9924: symbol met_588; initial 1e-07
- CPD-9925: symbol met_589; initial 1e-07
- CPD-9955: symbol met_590; initial 1e-07
- CPD-9956: symbol met_591; initial 1e-07
- CPD-9957: symbol met_592; initial 1e-07
- CPD-9958: symbol met_593; initial 1e-07
- CPD0-1080: symbol met_594; initial 1e-07
- CPD0-1081: symbol met_595; initial 1e-07
- CPD0-1082: symbol met_596; initial 1e-07
- CPD0-1083: symbol met_597; initial 1e-07
- CPD0-1107: symbol met_598; initial 1e-07
- CPD0-1108: symbol met_599; initial 1e-07
- CPD0-1110: symbol met_600; initial 1e-07
- CPD0-1112: symbol met_601; initial 1e-07
- CPD0-1123: symbol met_602; initial 1e-07
- CPD0-1133: symbol met_603; initial 1e-07
- CPD0-1158: symbol met_604; initial 1e-07
- CPD0-1159: symbol met_605; initial 1e-07
- CPD0-1189: symbol met_606; initial 1e-07
- CPD0-1202: symbol met_607; initial 1e-07
- CPD0-1327: symbol met_608; initial 1e-07
- CPD0-1456: symbol met_609; initial 1e-07
- CPD0-1718: symbol met_610; initial 1e-07
- CPD0-181: symbol met_611; initial 1e-07
- CPD0-1905: symbol met_612; initial 1e-07
- CPD0-1958: symbol met_613; initial 1e-07
- CPD0-2015: symbol met_614; initial 1e-07
- CPD0-2018: symbol met_615; initial 1e-07
- CPD0-2030: symbol met_616; initial 1e-07
- CPD0-2105: symbol met_617; initial 1e-07
- CPD0-2106: symbol met_618; initial 1e-07
- CPD0-2108: symbol met_619; initial 1e-07
- CPD0-2123: symbol met_620; initial 1e-07
- CPD0-2224: symbol met_621; initial 1e-07
- CPD0-2231: symbol met_622; initial 1e-07
- CPD0-2244: symbol met_623; initial 1e-07
- CPD0-2298: symbol met_624; initial 1e-07
- CPD0-2362: symbol met_625; initial 1e-07
- CPD0-2363: symbol met_626; initial 1e-07
- CPD0-2364: symbol met_627; initial 1e-07
- CPD0-2365: symbol met_628; initial 1e-07
- CPD0-2461: symbol met_629; initial 1e-07
- CPD0-2463: symbol met_630; initial 1e-07
- CPD0-2472: symbol met_631; initial 1e-07
- CPD0-2480: symbol met_632; initial 1e-07
- CPD0-2482: symbol met_633; initial 1e-07
- CPD0-2483: symbol met_634; initial 1e-07
- CPD0-2499: symbol met_635; initial 1e-07
- CPD0-2501: symbol met_636; initial 1e-07
- CPD0-881: symbol met_637; initial 1e-07
- CPD0-882: symbol met_638; initial 1e-07
- CPD0-888: symbol met_639; initial 1e-07
- CPD0-903: symbol met_640; initial 1e-07
- CPD0-915: symbol met_641; initial 1e-07
- CPD0-929: symbol met_642; initial 1e-07
- CPD0-930: symbol met_643; initial 1e-07
- CPD0-932: symbol met_644; initial 1e-07
- CPD0-933: symbol met_645; initial 1e-07
- CPD0-934: symbol met_646; initial 1e-07
- CPD0-935: symbol met_647; initial 1e-07
- CPD0-936: symbol met_648; initial 1e-07
- CPD0-937: symbol met_649; initial 1e-07
- CPD0-938: symbol met_650; initial 1e-07
- CPD1G-1344: symbol met_651; initial 1e-07
- CPD1G-1345: symbol met_652; initial 1e-07
- CPD1G-1346: symbol met_653; initial 1e-07
- CPD1G-1353: symbol met_654; initial 1e-07
- CPD1G-1354: symbol met_655; initial 1e-07
- CPD1G-768: symbol met_656; initial 1e-07
- CPD1G-771: symbol met_657; initial 1e-07
- CPD1G-772: symbol met_658; initial 1e-07
- CPD1G-773: symbol met_659; initial 1e-07
- CPD1G-774: symbol met_660; initial 1e-07
- CPD3O-4151: symbol met_661; initial 1e-07
- CPDMETA-13650: symbol met_662; initial 1e-07
- CPDQT-520: symbol met_663; initial 1e-07
- CROTONOBETAINYL-COA: symbol met_664; initial 1e-07
- CROTONYL-COA: symbol met_665; initial 1e-07
- CTP: initial 1e-07
- CYS: initial 1e-07
- CYS-GLY: symbol met_668; initial 1e-07
- CYTIDINE: initial 1e-07
- CYTOSINE: initial 1e-07
- CoM: initial 1e-07
- Cytochromes-C-Oxidized: symbol met_672; initial 1e-07
- Cytochromes-C-Reduced: symbol met_673; initial 1e-07
- Cytochromes-C552-Ox: symbol met_674; initial 1e-07
- Cytochromes-C552-Red: symbol met_675; initial 1e-07
- D-6-P-GLUCONO-DELTA-LACTONE: symbol met_676; initial 1e-07
- D-ALA-D-ALA: symbol met_677; initial 1e-07
- D-ALANINE: symbol met_678; initial 1e-07
- D-ALLOSE-6-PHOSPHATE: symbol met_679; initial 1e-07
- D-ALLULOSE-6-PHOSPHATE: symbol met_680; initial 1e-07
- D-ALPHABETA-D-HEPTOSE-7-PHOSPHATE: symbol met_681; initial 1e-07
- D-ALTRONATE: symbol met_682; initial 1e-07
- D-BETA-D-HEPTOSE-1-P: symbol met_683; initial 1e-07
- D-BETA-D-HEPTOSE-17-DIPHOSPHATE: symbol met_684; initial 1e-07
- D-CYSTEINE: symbol met_685; initial 1e-07
- D-ERYTHRO-IMIDAZOLE-GLYCEROL-P: symbol met_686; initial 1e-07
- D-GALACTARATE: symbol met_687; initial 1e-07
- D-GALACTONATE: symbol met_688; initial 1e-07
- D-GALACTOSAMINE-6-PHOSPHATE: symbol met_689; initial 1e-07
- D-GLT: symbol met_690; initial 1e-07
- D-GLUCARATE: symbol met_691; initial 1e-07
- D-GLUCOSAMINE-6-P: symbol met_692; initial 1e-07
- D-Glucopyranuronate: symbol met_693; initial 1e-07
- D-LACTATE: symbol met_694; initial 1e-07
- D-MANNONATE: symbol met_695; initial 1e-07

This is MODEL2507240001 (BioModels MODEL2507240001). (part 1 of 5)